# ASIC3
Organism: Homo sapiens
Protein name: Acid-sensing ion channel 3

Ligands in cell-cell communication lists:
- REN (Renin): listed by EMBRACE (via LIANA), LRdb, OmniPath ligrecextra, Ramilowski 2015, iTALK; putative